MNXR138072: L-ascorbate transport via proton symport (1:2 ascb/na ratio)

Reaction: 2 Na(+) (MNXM27) [side 1] + L-ascorbate (MNXM727871) [side 1] = 2 Na(+) (MNXM27) [side 2] + L-ascorbate (MNXM727871) [side 2]
Mass and charge balanced. Transport between compartments.
Compounds:
- Na(+) (MNXM27; chebi:29101), Na, charge 1, SMILES [Na+]
- L-ascorbate (MNXM727871; chebi:38290), C6H7O6, charge -1, SMILES O=C1O[C@H]([C@@H](O)CO)C([O-])=C1O

The same reaction in each source database:
- BiGG ASCBt5 (L-ascorbate transport via proton symport (1:2 ascb/na ratio)): 2 Sodium [cytosol] + L-Ascorbate [cytosol] = L-Ascorbate [extracellular] + 2 Sodium [extracellular]
- Rhea 69883: L-ascorbate(out) + 2 Na(+)(out) = L-ascorbate(in) + 2 Na(+)(in)
- VMH r2370: 2 Sodium [extracellular] + L-ascorbate [extracellular] => 2 Sodium [cytosol] + L-ascorbate [cytosol]
